Possible Homo sapiens genes, matched automatically to the figure's text: ATP8A2, WDTC1, RTCA, PLA2G15, ACSS2, ACCS

Caption: The enzymatic core metabolism of early life forms, modified from[74,179,182]. Environmentally produced H2 from serpentinization could directly reduce CO2 made accessible by the Moon-forming impact in metal-catalyzed geochemical reactions under hydrothermal conditions. The transition to an enzymatically catalyzed protometabolism, shown here, involved a gradual decrease in dependency on vent conditions, whereby H2 became the electron donor for ferredoxin reduction catalyzed by hydrogenases, which employ flavin-based electron bifurcation in order to couple the endergonic reduction of ferredoxin with the exergonic reduction of a higher potential acceptor.[61,63–64] CO2 is fixed in the acetyl-CoA pathway, with ferredoxin as the electron donor in reactions of both the methyl and the carbonyl branch.[39] While the methyl branch is catalyzed by a series of enzymes that are non-homologous in bacteria and archaea, the carbonyl branch is catalyzed by the conserved bifunctional carbon monoxide dehydrogenase/acetyl-CoA synthase (CODH/ACS).[136,174,176,183] The product of the pathway, acetyl-CoA, is a high-energy thioester that can generate phosphoryl donors such as acetyl-phosphate, which has been proposed to be a primordial energy currency,[74,94] and ATP, via substrate-level phosphorylation. These reactions are catalyzed by phosphotransacetylase and acetate kinase, respectively.[184–185] In acetogens (bacteria) and methanogens (archaea) the reduction of CO2 via the acetyl-CoA pathway is furthermore coupled to the generation of an ion gradient and the harnessing of its electrochemical potential for ATP synthesis by an ATP synthase.[65,186–187] The acetyl-CoA produced in the acetyl-CoA pathway is partly used to generate building blocks. Pyruvate:ferredoxin oxidoreductase (PFOR) catalyzes the reductive carboxylation of acetyl-CoA to pyruvate,[165,177] which is then directed into gluconeogenesis[78,188–189] and the incomplete (linear) rTCA pathway,[178] generating central metabolic intermediates for further synthesis of amino acids, cofactors and nucleobases. Six reactions of the rTCA cycle have been shown to proceed non-enzymatically, catalyzed by transition metals, and three of them (the sequence from oxaloacetate to succinate in the linear rTCA) have been obtained with hydrogen as the reductant.[75,77] Other reports of non-enzymatic variants of the reactions in the figure are mentioned in the text and summarized in[182]. Biological reductants other than Fd− (reduced ferredoxin) are indicated with [2H]. Participation of FeS or FeNiS clusters in the enzymatic reactions is indicated.
Paper: The Moon-Forming Impact and the Autotrophic Origin of Life. Natalia Mrnjavac, et al. Chempluschem. 2023 Oct 09;88(11). PMC7615287, F3
Pathway figure: Enzymatic core metabolism of early life forms, modified from[74,179,182]
